Reaction: CO2 (MNXM13) + NADP(+) (MNXM5) + (3R)-3-Hydroxypalmitoyl-[acyl-carrier protein] (MNXM733097) + ACP (MNXM740696) = myristoyl-[acyl-carrier protein] (MNXM728548) + Malonyl-acyl-carrierprotein- (MNXM731940) + NADPH (MNXM738702)
Not balanced or not checked.
Compounds:
- CO2 (MNXM13; chebi:16526), CO2, charge 0, SMILES O=C=O
- NADP(+) (MNXM5; chebi:58349), C21H25N7O17P3, charge -3, SMILES NC(=O)C1=CC=C[N+]([C@@H]2O[C@H](COP(=O)([O-])OP(=O)([O-])OC[C@H]3O[C@@H](N4C=NC5=C4N=CN=C5N)[C@H](OP(=O)([O-])[O-])[C@@H]3O)[C@@H](O)[C@H]2O)=C1
- (3R)-3-Hydroxypalmitoyl-[acyl-carrier protein] (MNXM733097; keggC:C04633), C16H31O2S*, charge 0, SMILES [*]SC(=O)C[C@H](O)CCCCCCCCCCCCC
- ACP (MNXM740696; seedM:cpd11493)
- myristoyl-[acyl-carrier protein] (MNXM728548; chebi:50651), C14H27OS*, charge 0, SMILES [*]SC(=O)CCCCCCCCCCCCC
- Malonyl-acyl-carrierprotein- (MNXM731940; seedM:cpd11492)
- NADPH (MNXM738702; chebi:57783), C21H26N7O17P3, charge -4, SMILES NC(=O)C1=CN([C@@H]2O[C@H](COP(=O)([O-])OP(=O)([O-])OC[C@H]3O[C@@H](N4C=NC5=C4N=CN=C5N)[C@H](OP(=O)([O-])[O-])[C@@H]3O)[C@@H](O)[C@H]2O)C=CC1

The same reaction in each source database:
- ModelSEED: NADPH + Myristoyl-ACP + Malonyl-acyl-carrierprotein- = NADP + CO2 + H+ + R-3-hydroxypalmitoyl-acyl-carrierprotein- + ACP

Names: KAS_HP; 3-hydroxy-palmetoyl-ACPsynthesis

Source identifiers: ModelSEED rxn10937
MetaNetX MNXR136417
